CUL4A: innate immunity interactions
Curated in InnateDB. Organism: Homo sapiens.

- COPS5 physically associates with CUL4A (physical association). anti tag coimmunoprecipitation, epithelial cell, embryonic kidney cell line, PMID 21145461
- COPS6 physically associates with CUL4A (physical association). anti tag coimmunoprecipitation, epithelial cell, embryonic kidney cell line, PMID 21145461
- CUL4A physically associates with AMBRA1 (physical association). anti tag coimmunoprecipitation, epithelial cell, embryonic kidney cell line, PMID 21145461
- CUL4A physically associates with COPS5 (physical association). anti tag coimmunoprecipitation, epithelial cell, embryonic kidney cell line, PMID 21145461
- CUL4A physically associates with CRBN (physical association). anti tag coimmunoprecipitation, epithelial cell, embryonic kidney cell line, PMID 21145461
- CUL4A physically associates with DCAF11 (WDR23) (physical association). anti tag coimmunoprecipitation, epithelial cell, embryonic kidney cell line, PMID 21145461
- CUL4A physically associates with DCAF12 (WDR40A) (physical association). anti tag coimmunoprecipitation, epithelial cell, embryonic kidney cell line, PMID 21145461
- CUL4A physically associates with DCAF16 (physical association). anti tag coimmunoprecipitation, epithelial cell, embryonic kidney cell line, PMID 21145461
- CUL4A physically associates with DCAF4 (WDR21A) (physical association). anti tag coimmunoprecipitation, epithelial cell, embryonic kidney cell line, PMID 21145461
- CUL4A physically associates with DCAF5 (WDR22) (physical association). anti tag coimmunoprecipitation, epithelial cell, embryonic kidney cell line, PMID 21145461
- CUL4A physically associates with DCAF6 (IQWD1) (physical association). anti tag coimmunoprecipitation, epithelial cell, embryonic kidney cell line, PMID 21145461
- CUL4A physically associates with DCAF8 (WDR42A) (physical association). anti tag coimmunoprecipitation, epithelial cell, embryonic kidney cell line, PMID 21145461
- CUL4A physically associates with DDA1 (physical association). anti tag coimmunoprecipitation, epithelial cell, embryonic kidney cell line, PMID 21145461
- CUL4A physically associates with DDA2 (physical association). anti tag coimmunoprecipitation, epithelial cell, embryonic kidney cell line, PMID 21145461
- CUL4A physically associates with DTL (physical association). anti tag coimmunoprecipitation, epithelial cell, embryonic kidney cell line, PMID 21145461
- CUL4A physically associates with ERCC8 (physical association). anti tag coimmunoprecipitation, epithelial cell, embryonic kidney cell line, PMID 21145461
- CUL4A physically associates with TRPC4AP (physical association). anti tag coimmunoprecipitation, epithelial cell, embryonic kidney cell line, PMID 21145461
- CUL4A physically associates with VPRBP (physical association). anti tag coimmunoprecipitation, epithelial cell, embryonic kidney cell line, PMID 21145461
- CUL4A physically associates with WDTC1 (physical association). anti tag coimmunoprecipitation, epithelial cell, embryonic kidney cell line, PMID 21145461
- GRK5 physically associates with DDB1-DDB2-CUL4 complex (physical association). anti tag coimmunoprecipitation, epithelial cell, breast adenocarcinoma cell line, PMID 22952844
- GRK5 physically associates with DDB1-DDB2-CUL4-RBX1 complex (physical association). anti tag coimmunoprecipitation, epithelial cell, embryonic kidney cell line, PMID 22952844
- NEDD8 physically associates with CUL4A (physical association). anti tag coimmunoprecipitation, epithelial cell, embryonic kidney cell line, PMID 21145461
- PTGS2 physically associates with CUL4A (physical association). coimmunoprecipitation, epithelial cell, cervical cancer cell line, PMID 17429597